probable phosphate transporter (PA5207)

Organism: Pseudomonas aeruginosa PAO1
Location: Cytoplasmic Membrane
General function: phosphate ion transport
Specific function: inorganic phosphate transmembrane transporter activity

Gene Ontology:
Component: membrane
Function: inorganic phosphate transmembrane transporter activity
Process: phosphate ion transport